enabled by TMA7 Scer
GO-CAM causal activity model. Organism: Saccharomyces cerevisiae S288C.
Gene products: TMA7

Activities:
1. activity of TMA7 [no data found: GO_REF:0000015]
   occurs in: cytoplasm [PMID 14562095]
   part of: cytoplasmic translation [PMID 16702403]
Other statements:
- TMA7 (located in nucleus) [high throughput direct assay: PMID 14562095]